A compound

[Properties]
* Formula: C14H16N2O6
* Exact mass: 308.1008
* Mol weight: 308.29

[Classification]
* Phytochemical compounds > Amino acid related compounds > Betalains > Betaxanthins

Name of this compound: Indicaxanthin
KEGG compound C08549

[Cross-references]
* CAS: 2181-75-1
* PubChem: 10742
* ChEBI: 5896
* KNApSAcK: C00001591
* J-GLOBAL: J412.456A
